# DEFA6
Organism: Homo sapiens
Identifier: Q01524
Protein name: Defensin-6

Regulation collected from pathway and interaction resources:
1. TCF4 (Transcription factor 4) induces transcription of DEFA6 [TRRUST, DoRothEA confidence D; PMID 19221600]
2. Binding partners, no direction known: DEFA6 [HINT, InnateDB; PMID 17088326, 22722251]

Intercellular roles and location: ecm, extracellular, intracellular, secreted